Vinorelbine
Homo sapiens, Comparative Toxicogenomics Database, MeSH D000077235

Vinorelbine results in decreased expression of protein:
- CDKN2A, PTGS2 (PMID 17904787)
- PROC (PMID 10475134)

Vinorelbine results in increased expression of protein:
- EPCAM (PMID 12695858)
- KRT18 (PMID 16685278)

Vinorelbine results in increased metabolism of protein:
- KRT18 (PMID 16685278)

Vinorelbine results in decreased activity of protein:
- TGFB1 (PMID 31652400)

Interactions in context:
- [pifithrin co-treated with Vinorelbine] results in increased cleavage of and results in increased activity of CASP3 protein (PMID 18516295)
- [Vinorelbine co-treated with Cisplatin] results in increased expression of EPCAM protein (PMID 12695858)
- NPM1 protein results in decreased susceptibility to Vinorelbine (PMID 24736981)
- Vinorelbine inhibits the reaction [pregna-4,17-diene-3,16-dione results in decreased activity of NR1H4 protein] (PMID 25257666)
- RBM17 protein results in decreased susceptibility to Vinorelbine (PMID 16061639)
- SLC29A1 protein affects the susceptibility to Vinorelbine (PMID 18452103)
- TAPBP protein affects the susceptibility to Vinorelbine (PMID 38992170)

Effects on cell and tissue processes:
- Vinorelbine results in increased apoptotic process (PMID 16685278)
- gamma-Linolenic Acid promotes the reaction [Vinorelbine results in increased cell death], in Breast, Cell Line, Tumor (PMID 21063783)
- Paclitaxel promotes the reaction [Vinorelbine results in increased cell death], in Breast, Cell Line, Tumor (PMID 21063783)
- Vinorelbine results in increased cell death, in Breast, Cell Line, Tumor (PMID 21063783)
- Vinorelbine results in decreased cell population proliferation, in Prostate, Cell Line, Tumor (PMID 14506750)
- Vinorelbine results in decreased cell population proliferation, in Hep G2 Cells (PMID 26420067)
- Vinorelbine results in decreased cell population proliferation, in HL-60 Cells (PMID 26420067)
- [[Cadmium Chloride results in increased abundance of Cadmium] which co-treated with Vinorelbine] results in increased negative regulation of DNA repair, in Lung, Bronchi, Epithelial Cells, Cell Line, Transformed (PMID 31390735)
- Methotrexate inhibits the reaction [Vinorelbine results in increased positive regulation of cell death], in MCF-7 Cells (PMID 24736981)
- Vinorelbine results in increased positive regulation of cell death, in MCF-7 Cells (PMID 24736981)
- Vinorelbine results in increased positive regulation of cell death, in HEK293 Cells (PMID 25257666)
- [Methotrexate results in decreased response to antineoplastic agent] which results in decreased susceptibility to Vinorelbine, in MCF-7 Cells (PMID 24736981)
